MNXR176623: L-glutamyl-[BtrI acyl-carrier protein] decarboxylase

Reaction: CO2 + 4-Aminobutyryl-[acp] = L-Glutamyl-BtrI-Acyl-Carrier-Prtoeins
Not balanced or not checked.
Compounds:
- CO2 (MNXM13; chebi:16526), CO2, charge 0, SMILES O=C=O
- 4-Aminobutyryl-[acp] (MNXM97428; chebi:81452), C4H8NOS*, charge 0, SMILES [*]SC(=O)CCCN
- L-Glutamyl-BtrI-Acyl-Carrier-Prtoeins (MNXM727095; seedM:cpd27363), C5H8NO3S*, charge 0, SMILES [*]SC(=O)CC[C@H]([NH3+])C(=O)[O-]
EC numbers: 4.1.1.-; 4.1.1.95 (L-glutamyl-[BtrI acyl-carrier protein] decarboxylase)

The same reaction in each source database:
- ModelSEED rxn23474 (L-glutamyl-[BtrI acyl-carrier protein] decarboxylase; RXN-13214.c): L-Glutamyl-BtrI-Acyl-Carrier-Prtoeins = CO2 + GABA-ACP
